One subsystem of iEC1368_DH5a, a genome-scale metabolic model of Escherichia coli DH5[alpha]: 278 reactions and 7 genes (part 2 of 2).
The model file names no subsystems; reactions are grouped by the subsystem or pathway that their identifiers have in BiGG, VMH, KEGG or MetaCyc, so a group may be only a fragment of its pathway.

139. Hydrogen transport via diffusion (extracellular to periplasm)
   Hydrogen [extracellular space] <-> Hydrogen [periplasm]
   Genes: PhoE [locus_4404] or OmpF [locus_224] or OmpN [locus_4006] or OmpC [locus_1000]

140. Hypoxanthine transport via diffusion (extracellular to periplasm)
   Hypoxanthine [extracellular space] <-> Hypoxanthine [periplasm]
   Genes: PhoE [locus_4404] or OmpF [locus_224] or OmpN [locus_4006] or OmpC [locus_1000]

141. 3-hydroxycinnamic acid transport via diffusion (extracellular to periplasm)
   3-hydroxycinnamic acid [extracellular space] <-> 3-hydroxycinnamic acid [periplasm]
   Genes: PhoE [locus_4404] or OmpF [locus_224] or OmpN [locus_4006] or OmpC [locus_1000]

142. Proton transport via diffusion (extracellular to periplasm)
   H+ [extracellular space] <-> H+ [periplasm]
   Genes: OmpF [locus_224] or OmpN [locus_4006] or OmpC [locus_1000] or PhoE [locus_4404]

143. Glucose transport via diffusion (extracellular to periplasm)
   D-Glucose [extracellular space] <-> D-Glucose [periplasm]
   Genes: PhoE [locus_4404] or OmpF [locus_224] or OmpN [locus_4006] or OmpC [locus_1000]

144. Mercury (Hg+2) transport via diffusion (extracellular to periplasm)
   Mercury charged 2 [extracellular space] <-> Mercury charged 2 [periplasm]
   Genes: PhoE [locus_4404] or OmpF [locus_224] or OmpN [locus_4006] or OmpC [locus_1000]

145. L-idonate transport via diffusion (extracellular to periplasm)
   L-Idonate [extracellular space] <-> L-Idonate [periplasm]
   Genes: PhoE [locus_4404] or OmpF [locus_224] or OmpN [locus_4006] or OmpC [locus_1000]

146. L-histidine transport via diffusion (extracellular to periplasm)
   L-Histidine [extracellular space] <-> L-Histidine [periplasm]
   Genes: PhoE [locus_4404] or OmpF [locus_224] or OmpN [locus_4006] or OmpC [locus_1000]

147. L-isoleucine transport via diffusion (extracellular to periplasm)
   L-Isoleucine [extracellular space] <-> L-Isoleucine [periplasm]
   Genes: PhoE [locus_4404] or OmpF [locus_224] or OmpN [locus_4006] or OmpC [locus_1000]

148. L-glutamine transport via diffusion (extracellular to periplasm)
   L-Glutamine [extracellular space] <-> L-Glutamine [periplasm]
   Genes: PhoE [locus_4404] or OmpF [locus_224] or OmpN [locus_4006] or OmpC [locus_1000]

149. IMP transport via diffusion (extracellular to periplasm)
   IMP [extracellular space] <-> IMP [periplasm]
   Genes: PhoE [locus_4404] or OmpF [locus_224] or OmpN [locus_4006] or OmpC [locus_1000]

150. L-homoserine transport via diffusion (extracellular to periplasm)
   L-Homoserine [extracellular space] <-> L-Homoserine [periplasm]
   Genes: PhoE [locus_4404] or OmpF [locus_224] or OmpN [locus_4006] or OmpC [locus_1000]

151. Indole transport via diffusion (extracellular to periplasm)
   Indole [extracellular space] <-> Indole [periplasm]
   Genes: PhoE [locus_4404] or OmpF [locus_224] or OmpN [locus_4006] or OmpC [locus_1000]

152. Inositol transport via diffusion (extracellular to periplasm)
   Myo-Inositol [extracellular space] <-> Myo-Inositol [periplasm]
   Genes: PhoE [locus_4404] or OmpF [locus_224] or OmpN [locus_4006] or OmpC [locus_1000]

153. 3-(3-hydroxyphenyl)propionate transport via diffusion (extracellular to periplasm)
   3-(3-hydroxy-phenyl)propionate [extracellular space] <-> 3-(3-hydroxy-phenyl)propionate [periplasm]
   Genes: OmpF [locus_224] or OmpN [locus_4006] or OmpC [locus_1000] or PhoE [locus_4404]

154. Isethionate transport via diffusion (extracellular to periplasm)
   Isethionic acid [extracellular space] <-> Isethionic acid [periplasm]
   Genes: PhoE [locus_4404] or OmpF [locus_224] or OmpN [locus_4006] or OmpC [locus_1000]

155. Hexanoate transport via diffusion (extracellular to periplasm)
   Hexanoate (n-C6:0) [extracellular space] <-> Hexanoate (n-C6:0) [periplasm]
   Genes: OmpC [locus_1000] or PhoE [locus_4404] or OmpF [locus_224] or OmpN [locus_4006]

156. Potassium transport via diffusion (extracellular to periplasm)
   Potassium [extracellular space] <-> Potassium [periplasm]
   Genes: PhoE [locus_4404] or OmpF [locus_224] or OmpN [locus_4006] or OmpC [locus_1000]

157. L-lactate transport via diffusion (extracellular to periplasm)
   L-Lactate [extracellular space] <-> L-Lactate [periplasm]
   Genes: OmpF [locus_224] or OmpN [locus_4006] or OmpC [locus_1000] or PhoE [locus_4404]

158. L-lactate transport via diffusion (extracellular to periplasm)
   L-Lactate [extracellular space] <-> L-Lactate [periplasm]
   Genes: PhoE [locus_4404] or OmpF [locus_224] or OmpN [locus_4006] or OmpC [locus_1000]

159. L-alanyl-D-glutamate transport via diffusion (extracellular to periplasm)
   L-alanine-D-glutamate [extracellular space] <-> L-alanine-D-glutamate [periplasm]
   Genes: OmpC [locus_1000] or OmpN [locus_4006] or PhoE [locus_4404] or OmpF [locus_224]

160. L-alanyl-L-glutamate transport via diffusion (extracellular to periplasm)
   L-alanine-L-glutamate [extracellular space] <-> L-alanine-L-glutamate [periplasm]
   Genes: OmpC [locus_1000] or OmpN [locus_4006] or PhoE [locus_4404] or OmpF [locus_224]

161. Lactose transport via diffusion (extracellular to periplasm)
   Lactose [extracellular space] <-> Lactose [periplasm]
   Genes: PhoE [locus_4404] or OmpF [locus_224] or OmpN [locus_4006] or OmpC [locus_1000]

162. L-leucine transport via diffusion (extracellular to periplasm)
   L-Leucine [extracellular space] <-> L-Leucine [periplasm]
   Genes: PhoE [locus_4404] or OmpF [locus_224] or OmpN [locus_4006] or OmpC [locus_1000]

163. L-glutamate transport via diffusion (extracellular to periplasm)
   L-Glutamate [extracellular space] <-> L-Glutamate [periplasm]
   Genes: PhoE [locus_4404] or OmpF [locus_224] or OmpN [locus_4006] or OmpC [locus_1000]

164. Lipoate transport via diffusion (extracellular to periplasm)
   Lipoate [extracellular space] <-> Lipoate [periplasm]
   Genes: OmpN [locus_4006] or OmpC [locus_1000] or OmpF [locus_224] or PhoE [locus_4404]

165. L-lysine transport via diffusion (extracellular to periplasm)
   L-Lysine [extracellular space] <-> L-Lysine [periplasm]
   Genes: PhoE [locus_4404] or OmpF [locus_224] or OmpN [locus_4006] or OmpC [locus_1000]

166. Glyceraldehyde transport via diffusion (extracellular to periplasm)
   D-Glyceraldehyde [extracellular space] <-> D-Glyceraldehyde [periplasm]
   Genes: PhoE [locus_4404] or OmpF [locus_224] or OmpN [locus_4006] or OmpC [locus_1000]

167. L-Lyxose transport via diffusion (extracellular to periplasm)
   L-Lyxose [extracellular space] <-> L-Lyxose [periplasm]
   Genes: PhoE [locus_4404] or OmpF [locus_224] or OmpN [locus_4006] or OmpC [locus_1000]

168. D-Malate transport via diffusion (extracellular to periplasm)
   D-Malate [extracellular space] <-> D-Malate [periplasm]
   Genes: OmpC [locus_1000] or OmpN [locus_4006] or PhoE [locus_4404] or OmpF [locus_224]

169. Mannose 6-phosphate transport via diffusion (extracellular to periplasm)
   D-Mannose 6-phosphate [extracellular space] <-> D-Mannose 6-phosphate [periplasm]
   Genes: PhoE [locus_4404] or OmpF [locus_224] or OmpN [locus_4006] or OmpC [locus_1000]

170. 2-O-alpha-mannosyl-D-glycerate transport via diffusion (extracellular to periplasm)
   2(alpha-D-Mannosyl)-D-glycerate [extracellular space] <-> 2(alpha-D-Mannosyl)-D-glycerate [periplasm]
   Genes: PhoE [locus_4404] or OmpF [locus_224] or OmpN [locus_4006] or OmpC [locus_1000]

171. Glycine betaine transport via diffusion (extracellular to periplasm)
   Glycine betaine [extracellular space] <-> Glycine betaine [periplasm]
   Genes: PhoE [locus_4404] or OmpF [locus_224] or OmpN [locus_4006] or OmpC [locus_1000]

172. D-mannose transport via diffusion (extracellular to periplasm)
   D-Mannose [extracellular space] <-> D-Mannose [periplasm]
   Genes: PhoE [locus_4404] or OmpF [locus_224] or OmpN [locus_4006] or OmpC [locus_1000]

173. Malate transport via diffusion (extracellular to periplasm)
   L-Malate [extracellular space] <-> L-Malate [periplasm]
   Genes: PhoE [locus_4404] or OmpF [locus_224] or OmpN [locus_4006] or OmpC [locus_1000]

174. Glycerol-2-phosphate transport via diffusion (extracellular to periplasm)
   Glycerol 2-phosphate [extracellular space] <-> Glycerol 2-phosphate [periplasm]
   Genes: OmpC [locus_1000] or PhoE [locus_4404] or OmpF [locus_224] or OmpN [locus_4006]

175. Minocycline transport via diffusion (extracellular to periplasm)
   Minocycline [extracellular space] <-> Minocycline [periplasm]
   Genes: OmpN [locus_4006] or OmpC [locus_1000] or OmpF [locus_224] or PhoE [locus_4404]

176. Glycerol-3-phosphate transport via diffusion (extracellular to periplasm)
   Glycerol 3-phosphate [extracellular space] <-> Glycerol 3-phosphate [periplasm]
   Genes: PhoE [locus_4404] or OmpF [locus_224] or OmpN [locus_4006] or OmpC [locus_1000]

177. D-glycerate transport via diffusion (extracellular to periplasm)
   (R)-Glycerate [extracellular space] <-> (R)-Glycerate [periplasm]
   Genes: PhoE [locus_4404] or OmpF [locus_224] or OmpN [locus_4006] or OmpC [locus_1000]

178. Melibiose transport via diffusion (extracellular to periplasm)
   Melibiose [extracellular space] <-> Melibiose [periplasm]
   Genes: PhoE [locus_4404] or OmpF [locus_224] or OmpN [locus_4006] or OmpC [locus_1000]

179. Methanol transport via diffusion (extracellular to periplasm)
   Methanol [extracellular space] <-> Methanol [periplasm]
   Genes: OmpN [locus_4006] or OmpF [locus_224] or OmpC [locus_1000] or PhoE [locus_4404]

180. D-methionine transport via diffusion (extracellular to periplasm)
   D-Methionine [extracellular space] <-> D-Methionine [periplasm]
   Genes: PhoE [locus_4404] or OmpF [locus_224] or OmpN [locus_4006] or OmpC [locus_1000]

181. S-methyl-L-methionine transport via diffusion (extracellular to periplasm)
   S-Methyl-L-methionine [extracellular space] <-> S-Methyl-L-methionine [periplasm]
   Genes: PhoE [locus_4404] or OmpF [locus_224] or OmpN [locus_4006] or OmpC [locus_1000]

182. L-methionine S-oxide diffusion (extracellular)
   L-Methionine Sulfoxide [extracellular space] <-> L-Methionine Sulfoxide [periplasm]
   Genes: PhoE [locus_4404] or OmpF [locus_224] or OmpN [locus_4006] or OmpC [locus_1000]

183. Mannitol transport via diffusion (extracellular to periplasm)
   D-Mannitol [extracellular space] <-> D-Mannitol [periplasm]
   Genes: PhoE [locus_4404] or OmpF [locus_224] or OmpN [locus_4006] or OmpC [locus_1000]

184. Manganese (Mn+2) transport via diffusion (extracellular to periplasm)
   Manganese [extracellular space] <-> Manganese [periplasm]
   Genes: PhoE [locus_4404] or OmpF [locus_224] or OmpN [locus_4006] or OmpC [locus_1000]

185. L-methionine R-oxide diffusion (extracellular)
   L-methionine-R-sulfoxide [extracellular space] <-> L-methionine-R-sulfoxide [periplasm]
   Genes: PhoE [locus_4404] or OmpF [locus_224] or OmpN [locus_4006] or OmpC [locus_1000]

186. L-methionine transport via diffusion (extracellular to periplasm)
   L-Methionine [extracellular space] <-> L-Methionine [periplasm]
   Genes: PhoE [locus_4404] or OmpF [locus_224] or OmpN [locus_4006] or OmpC [locus_1000]

187. Molybdate transport via diffusion (extracellular to periplasm)
   Molybdate [extracellular space] <-> Molybdate [periplasm]
   Genes: PhoE [locus_4404] or OmpF [locus_224] or OmpN [locus_4006] or OmpC [locus_1000]

188. Magnesium (Mg+2) transport via diffusion (extracellular to periplasm)
   Magnesium [extracellular space] <-> Magnesium [periplasm]
   Genes: PhoE [locus_4404] or OmpF [locus_224] or OmpN [locus_4006] or OmpC [locus_1000]

189. Nicotinic acid transport via diffusion (extracellular to periplasm)
   Nicotinate [extracellular space] <-> Nicotinate [periplasm]
   Genes: PhoE [locus_4404] or OmpF [locus_224] or OmpN [locus_4006] or OmpC [locus_1000]

190. Methanesulfonate transport via diffusion (extracellular to periplasm)
   Methanesulfonate [extracellular space] <-> Methanesulfonate [periplasm]
   Genes: PhoE [locus_4404] or OmpF [locus_224] or OmpN [locus_4006] or OmpC [locus_1000]

191. Nitrate transport via diffusion (extracellular to periplasm)
   Nitrate [extracellular space] <-> Nitrate [periplasm]
   Genes: OmpN [locus_4006] or PhoE [locus_4404] or OmpF [locus_224] or OmpC [locus_1000]

192. Nitric oxide transport via diffusion (extracellular to periplasm)
   Nitric oxide [extracellular space] <-> Nitric oxide [periplasm]
   Genes: PhoE [locus_4404] or OmpF [locus_224] or OmpN [locus_4006] or OmpC [locus_1000]

193. Nitrious oxide transport via diffusion (extracellular to periplasm)
   Nitrous oxide [extracellular space] <-> Nitrous oxide [periplasm]
   Genes: PhoE [locus_4404] or OmpF [locus_224] or OmpN [locus_4006] or OmpC [locus_1000]

194. Superoxide anion transport via diffusion (extracellular to periplasm)
   Superoxide anion [extracellular space] <-> Superoxide anion [periplasm]
   Genes: OmpN [locus_4006] or OmpC [locus_1000] or PhoE [locus_4404] or OmpF [locus_224]

195. Oxygen transport via diffusion (extracellular to periplasm)
   O2 [extracellular space] <-> O2 [periplasm]
   Genes: PhoE [locus_4404] or OmpF [locus_224] or OmpN [locus_4006] or OmpC [locus_1000]

196. Octanoate transport via diffusion (extracellular to periplasm)
   Octanoate (n-C8:0) [extracellular space] <-> Octanoate (n-C8:0) [periplasm]
   Genes: PhoE [locus_4404] or OmpF [locus_224] or OmpN [locus_4006] or OmpC [locus_1000]

197. Ornithine transport via diffusion (extracellular to periplasm)
   Ornithine [extracellular space] <-> Ornithine [periplasm]
   Genes: PhoE [locus_4404] or OmpF [locus_224] or OmpN [locus_4006] or OmpC [locus_1000]

198. Orotate transport via diffusion (extracellular to periplasm)
   Orotate [extracellular space] <-> Orotate [periplasm]
   Genes: OmpC [locus_1000] or OmpN [locus_4006] or OmpF [locus_224] or PhoE [locus_4404]

199. Phenethylacetaldehyde transport via diffusion (extracellular to periplasm)
   Phenylacetaldehyde [extracellular space] <-> Phenylacetaldehyde [periplasm]
   Genes: PhoE [locus_4404] or OmpF [locus_224] or OmpN [locus_4006] or OmpC [locus_1000]

200. Phenethylamine transport via diffusion (extracellular to periplasm)
   Phenethylamine [extracellular space] <-> Phenethylamine [periplasm]
   Genes: PhoE [locus_4404] or OmpF [locus_224] or OmpN [locus_4006] or OmpC [locus_1000]

201. Sodium transport via diffusion (extracellular to periplasm)
   Sodium [extracellular space] <-> Sodium [periplasm]
   Genes: PhoE [locus_4404] or OmpF [locus_224] or OmpN [locus_4006] or OmpC [locus_1000]

202. L-phenylalanine transport via diffusion (extracellular to periplasm)
   L-Phenylalanine [extracellular space] <-> L-Phenylalanine [periplasm]
   Genes: PhoE [locus_4404] or OmpF [locus_224] or OmpN [locus_4006] or OmpC [locus_1000]

203. Phosphate transport via diffusion (extracellular to periplasm)
   Phosphate [extracellular space] <-> Phosphate [periplasm]
   Genes: PhoE [locus_4404] or OmpF [locus_224] or OmpN [locus_4006] or OmpC [locus_1000]

204. Pantothenate transport via diffusion (extracellular to periplasm)
   (R)-Pantothenate [extracellular space] <-> (R)-Pantothenate [periplasm]
   Genes: PhoE [locus_4404] or OmpF [locus_224] or OmpN [locus_4006] or OmpC [locus_1000]

205. Propanal transport via diffusion (extracellular to periplasm)
   Propanal [extracellular space] <-> Propanal [periplasm]
   Genes: PhoE [locus_4404] or OmpF [locus_224] or OmpN [locus_4006] or OmpC [locus_1000]

206. Ammonia transport via diffusion (extracellular to periplasm)
   Ammonium [extracellular space] <-> Ammonium [periplasm]
   Genes: PhoE [locus_4404] or OmpF [locus_224] or OmpN [locus_4006] or OmpC [locus_1000]

207. Propionate transport via diffusion
   Propionate (n-C3:0) [extracellular space] <-> Propionate (n-C3:0) [periplasm]
   Genes: OmpN [locus_4006] or OmpF [locus_224] or OmpC [locus_1000] or PhoE [locus_4404]

208. 3-phenylpropionate transport via diffusion (extracellular to periplasm)
   Phenylpropanoate [extracellular space] <-> Phenylpropanoate [periplasm]
   Genes: PhoE [locus_4404] or OmpF [locus_224] or OmpN [locus_4006] or OmpC [locus_1000]

209. Phosphonate transport via diffusion (extracellular to periplasm)
   Phosphonate [extracellular space] <-> Phosphonate [periplasm]
   Genes: PhoE [locus_4404] or OmpF [locus_224] or OmpN [locus_4006] or OmpC [locus_1000]

210. Pyridoxamine transport via diffusion (extracellular)
   Pyridoxamine [extracellular space] <-> Pyridoxamine [periplasm]
   Genes: OmpC [locus_1000] or OmpF [locus_224] or OmpN [locus_4006] or PhoE [locus_4404]

211. Pyridoxine transport via diffusion (extracellular)
   Pyridoxine [extracellular space] <-> Pyridoxine [periplasm]
   Genes: OmpC [locus_1000] or OmpF [locus_224] or OmpN [locus_4006] or PhoE [locus_4404]

212. Nickel transport via diffusion (extracellular to periplasm)
   Nickel [extracellular space] <-> Nickel [periplasm]
   Genes: PhoE [locus_4404] or OmpF [locus_224] or OmpN [locus_4006] or OmpC [locus_1000]

213. Pyridoxal transport via diffusion (extracellular)
   Pyridoxal [extracellular space] <-> Pyridoxal [periplasm]
   Genes: OmpC [locus_1000] or OmpF [locus_224] or OmpN [locus_4006] or PhoE [locus_4404]

214. L-Prolinylglycine transport via diffusion (extracellular to periplasm)
   L-Prolinylglycine [extracellular space] <-> L-Prolinylglycine [periplasm]
   Genes: PhoE [locus_4404] or OmpF [locus_224] or OmpN [locus_4006] or OmpC [locus_1000]

215. Pyruvate transport via diffusion (extracellular to periplasm)
   Pyruvate [extracellular space] <-> Pyruvate [periplasm]
   Genes: PhoE [locus_4404] or OmpF [locus_224] or OmpN [locus_4006] or OmpC [locus_1000]

216. Quinate transport via diffusion (extracellular to periplasm)
   Quinate [extracellular space] <-> Quinate [periplasm]
   Genes: OmpC [locus_1000] or OmpN [locus_4006] or PhoE [locus_4404] or OmpF [locus_224]

217. L-proline transport via diffusion (extracellular to periplasm)
   L-Proline [extracellular space] <-> L-Proline [periplasm]
   Genes: OmpN [locus_4006] or OmpC [locus_1000] or PhoE [locus_4404] or OmpF [locus_224]

218. Psicoselysine transporter via diffusion (extracellular)
   Psicoselysine [extracellular space] <-> Psicoselysine [periplasm]
   Genes: OmpC [locus_1000] or OmpN [locus_4006] or PhoE [locus_4404] or OmpF [locus_224]

219. Ribose 5-phosphate transport via diffusion (extracellular to periplasm)
   Alpha-D-Ribose 5-phosphate [extracellular space] <-> Alpha-D-Ribose 5-phosphate [periplasm]
   Genes: PhoE [locus_4404] or OmpF [locus_224] or OmpN [locus_4006] or OmpC [locus_1000]

220. Phospho-L-serine transport via diffusion (extracellular to periplasm)
   O-Phospho-L-serine [extracellular space] <-> O-Phospho-L-serine [periplasm]
   Genes: PhoE [locus_4404] or OmpF [locus_224] or OmpN [locus_4006] or OmpC [locus_1000]

221. Ribose transport via diffusion (extracellular to periplasm)
   D-Ribose [extracellular space] <-> D-Ribose [periplasm]
   Genes: PhoE [locus_4404] or OmpF [locus_224] or OmpN [locus_4006] or OmpC [locus_1000]

222. L-rhamnose transport via diffusion (extracellular to periplasm)
   L-Rhamnose [extracellular space] <-> L-Rhamnose [periplasm]
   Genes: OmpC [locus_1000] or PhoE [locus_4404] or OmpF [locus_224] or OmpN [locus_4006]

223. Putrescine transport via diffusion (extracellular to periplasm)
   Putrescine [extracellular space] <-> Putrescine [periplasm]
   Genes: PhoE [locus_4404] or OmpF [locus_224] or OmpN [locus_4006] or OmpC [locus_1000]

224. NMN transport via diffusion (extracellular to periplasm)
   NMN [extracellular space] <-> NMN [periplasm]
   Genes: PhoE [locus_4404] or OmpF [locus_224] or OmpN [locus_4006] or OmpC [locus_1000]

225. Shikimate transport via diffusion (extracellular to periplasm)
   Shikimate [extracellular space] <-> Shikimate [periplasm]
   Genes: PhoE [locus_4404] or OmpF [locus_224] or OmpN [locus_4006] or OmpC [locus_1000]

226. Selenite transport via diffusion (extracellular to periplasm)
   Selenite [extracellular space] <-> Selenite [periplasm]
   Genes: OmpN [locus_4006] or OmpF [locus_224] or OmpC [locus_1000] or PhoE [locus_4404]

227. SO2 transport via diffusion (extracellular to periplasm)
   Sulfur dioxide [extracellular space] <-> Sulfur dioxide [periplasm]
   Genes: PhoE [locus_4404] or OmpF [locus_224] or OmpN [locus_4006] or OmpC [locus_1000]

228. Sulfite transport via diffusion (extracellular to periplasm)
   Sulfite [extracellular space] <-> Sulfite [periplasm]
   Genes: PhoE [locus_4404] or OmpF [locus_224] or OmpN [locus_4006] or OmpC [locus_1000]

229. Sulfate transport via diffusion (extracellular to periplasm)
   Sulfate [extracellular space] <-> Sulfate [periplasm]
   Genes: PhoE [locus_4404] or OmpF [locus_224] or OmpN [locus_4006] or OmpC [locus_1000]

230. Spermidine transport via diffusion (extracellular to periplasm)
   Spermidine [extracellular space] <-> Spermidine [periplasm]
   Genes: PhoE [locus_4404] or OmpF [locus_224] or OmpN [locus_4006] or OmpC [locus_1000]

231. D-sorbitol transport via diffusion (extracellular to periplasm)
   D-Sorbitol [extracellular space] <-> D-Sorbitol [periplasm]
   Genes: PhoE [locus_4404] or OmpF [locus_224] or OmpN [locus_4006] or OmpC [locus_1000]

232. Selenate transport via diffusion (extracellular to periplasm)
   Selenate [extracellular space] <-> Selenate [periplasm]
   Genes: OmpN [locus_4006] or OmpF [locus_224] or OmpC [locus_1000] or PhoE [locus_4404]

233. Succinate transport via diffusion (extracellular to periplasm)
   Succinate [extracellular space] <-> Succinate [periplasm]
   Genes: PhoE [locus_4404] or OmpF [locus_224] or OmpN [locus_4006] or OmpC [locus_1000]

234. Sucrose transport transport via diffusion (extracellular to periplasm)
   Sucrose [extracellular space] <-> Sucrose [periplasm]
   Genes: PhoE [locus_4404] or OmpF [locus_224] or OmpN [locus_4006] or OmpC [locus_1000]

235. Nitrite transport via diffusion (extracellular to periplasm)
   Nitrite [extracellular space] <-> Nitrite [periplasm]
   Genes: PhoE [locus_4404] or OmpF [locus_224] or OmpN [locus_4006] or OmpC [locus_1000]

236. Sulfoaceate transport via diffusion (extracellular to periplasm)
   Sulfoacetate [extracellular space] <-> Sulfoacetate [periplasm]
   Genes: OmpN [locus_4006] or OmpC [locus_1000] or PhoE [locus_4404] or OmpF [locus_224]

237. L-serine transport via diffusion (extracellular to periplasm)
   L-Serine [extracellular space] <-> L-Serine [periplasm]
   Genes: PhoE [locus_4404] or OmpF [locus_224] or OmpN [locus_4006] or OmpC [locus_1000]

238. D-tartrate transport via diffusion (extracellular to periplasm)
   D-tartrate [extracellular space] <-> D-tartrate [periplasm]
   Genes: OmpN [locus_4006] or OmpC [locus_1000] or PhoE [locus_4404] or OmpF [locus_224]

239. Tartrate transport via diffusion (extracellular to periplasm)
   L-tartrate [extracellular space] <-> L-tartrate [periplasm]
   Genes: PhoE [locus_4404] or OmpF [locus_224] or OmpN [locus_4006] or OmpC [locus_1000]

240. Thymidine transport via diffusion (extracellular to periplasm)
   Thymidine [extracellular space] <-> Thymidine [periplasm]
   Genes: PhoE [locus_4404] or OmpF [locus_224] or OmpN [locus_4006] or OmpC [locus_1000]

241. Taurine transport via diffusion (extracellular to periplasm)
   Taurine [extracellular space] <-> Taurine [periplasm]
   Genes: PhoE [locus_4404] or OmpF [locus_224] or OmpN [locus_4006] or OmpC [locus_1000]

242. Thiocyanate transport via diffusion (extracellular to periplasm)
   Thiocyanate [extracellular space] <-> Thiocyanate [periplasm]
   Genes: PhoE [locus_4404] or OmpF [locus_224] or OmpN [locus_4006] or OmpC [locus_1000]

243. Thiamine transport via diffusion (extracellular to periplasm)
   Thiamin [extracellular space] <-> Thiamin [periplasm]
   Genes: PhoE [locus_4404] or OmpF [locus_224] or OmpN [locus_4006] or OmpC [locus_1000]

244. Phospho-L-threonine transport via diffusion (extracellular to periplasm)
   L-Threonine O-3-phosphate [extracellular space] <-> L-Threonine O-3-phosphate [periplasm]
   Genes: PhoE [locus_4404] or OmpF [locus_224] or OmpN [locus_4006] or OmpC [locus_1000]

245. Thiosulfate transport via diffusion (extracellular to periplasm)
   Thiosulfate [extracellular space] <-> Thiosulfate [periplasm]
   Genes: PhoE [locus_4404] or OmpF [locus_224] or OmpN [locus_4006] or OmpC [locus_1000]

246. Tetracycline transport via diffusion (extracellular to periplasm)
   Tetracycline [extracellular space] <-> Tetracycline [periplasm]
   Genes: OmpN [locus_4006] or OmpC [locus_1000] or OmpF [locus_224] or PhoE [locus_4404]

247. Tungstate transport via diffusion (extracellular to periplasm)
   Tungstate [extracellular space] <-> Tungstate [periplasm]
   Genes: OmpC [locus_1000] or OmpN [locus_4006] or PhoE [locus_4404] or OmpF [locus_224]

248. Tyramine transport via diffusion (extracellular to periplasm)
   Tyramine [extracellular space] <-> Tyramine [periplasm]
   Genes: PhoE [locus_4404] or OmpF [locus_224] or OmpN [locus_4006] or OmpC [locus_1000]

249. L-threonine transport via diffusion (extracellular to periplasm)
   L-Threonine [extracellular space] <-> L-Threonine [periplasm]
   Genes: PhoE [locus_4404] or OmpF [locus_224] or OmpN [locus_4006] or OmpC [locus_1000]

250. Thymine transport via diffusion (extracellular to periplasm)
   Thymine [extracellular space] <-> Thymine [periplasm]
   Genes: OmpF [locus_224] or OmpN [locus_4006] or OmpC [locus_1000] or PhoE [locus_4404]

251. Phopho-L-tyrosine transport via diffusion (extracellular to periplasm)
   Phosphotyrosine [extracellular space] <-> Phosphotyrosine [periplasm]
   Genes: OmpC [locus_1000] or PhoE [locus_4404] or OmpF [locus_224] or OmpN [locus_4006]

252. Trimethylamine N-oxide transport via diffusion (extracellular to periplasm)
   Trimethylamine N-oxide [extracellular space] <-> Trimethylamine N-oxide [periplasm]
   Genes: PhoE [locus_4404] or OmpF [locus_224] or OmpN [locus_4006] or OmpC [locus_1000]

253. L-tyrosine transport via diffusion (extracellular to periplasm)
   L-Tyrosine [extracellular space] <-> L-Tyrosine [periplasm]
   Genes: PhoE [locus_4404] or OmpF [locus_224] or OmpN [locus_4006] or OmpC [locus_1000]

254. Trimethylamine transport via diffusion (extracellular to periplasm)
   Trimethylamine [extracellular space] <-> Trimethylamine [periplasm]
   Genes: PhoE [locus_4404] or OmpF [locus_224] or OmpN [locus_4006] or OmpC [locus_1000]

255. UDP-N-acetyl-D-glucosamine transport via diffusion (extracellular to periplasm)
   UDP-N-acetyl-D-glucosamine [extracellular space] <-> UDP-N-acetyl-D-glucosamine [periplasm]
   Genes: PhoE [locus_4404] or OmpF [locus_224] or OmpN [locus_4006] or OmpC [locus_1000]

256. Trehalose transport via diffusion (extracellular to periplasm)
   Trehalose [extracellular space] <-> Trehalose [periplasm]
   Genes: PhoE [locus_4404] or OmpF [locus_224] or OmpN [locus_4006] or OmpC [locus_1000]

257. UDP-N-acetyl-D-galactosamine transport via diffusion (extracellular to periplasm)
   UDP-N-acetyl-D-galactosamine [extracellular space] <-> UDP-N-acetyl-D-galactosamine [periplasm]
   Genes: PhoE [locus_4404] or OmpF [locus_224] or OmpN [locus_4006] or OmpC [locus_1000]

258. L-tryptophan transport via diffusion (extracellular to periplasm)
   L-Tryptophan [extracellular space] <-> L-Tryptophan [periplasm]
   Genes: PhoE [locus_4404] or OmpF [locus_224] or OmpN [locus_4006] or OmpC [locus_1000]

259. UDPgalactose transport via diffusion (extracellular to periplasm)
   UDPgalactose [extracellular space] <-> UDPgalactose [periplasm]
   Genes: PhoE [locus_4404] or OmpF [locus_224] or OmpN [locus_4006] or OmpC [locus_1000]

260. UDP-D-glucuronate transport via diffusion (extracellular to periplasm)
   UDP-D-glucuronate [extracellular space] <-> UDP-D-glucuronate [periplasm]
   Genes: PhoE [locus_4404] or OmpF [locus_224] or OmpN [locus_4006] or OmpC [locus_1000]

261. UDPglucose transport via diffusion (extracellular to periplasm)
   UDPglucose [extracellular space] <-> UDPglucose [periplasm]
   Genes: PhoE [locus_4404] or OmpF [locus_224] or OmpN [locus_4006] or OmpC [locus_1000]

262. Uracil transport via diffusion (extracellular to periplasm)
   Uracil [extracellular space] <-> Uracil [periplasm]
   Genes: PhoE [locus_4404] or OmpF [locus_224] or OmpN [locus_4006] or OmpC [locus_1000]

263. Urea transport via diffusion (extracellular to periplasm)
   Urea [extracellular space] <-> Urea [periplasm]
   Genes: PhoE [locus_4404] or OmpF [locus_224] or OmpN [locus_4006] or OmpC [locus_1000]

264. UMP transport via diffusion (extracellular to periplasm)
   UMP [extracellular space] <-> UMP [periplasm]
   Genes: OmpF [locus_224] or OmpN [locus_4006] or OmpC [locus_1000] or PhoE [locus_4404]

265. L-valine transport via diffusion (extracellular to periplasm)
   L-Valine [extracellular space] <-> L-Valine [periplasm]
   Genes: PhoE [locus_4404] or OmpF [locus_224] or OmpN [locus_4006] or OmpC [locus_1000]

266. Cellobiose transport transport via diffusion extracellular to periplasm
   Cellobiose [extracellular space] <-> Cellobiose [periplasm]
   Genes: PhoE [locus_4404] or OmpF [locus_224] or OmpN [locus_4006] or OmpC [locus_1000]

267. Salicin transport transport via diffusion extracellular to periplasm
   Salicin [extracellular space] <-> Salicin [periplasm]
   Genes: PhoE [locus_4404] or OmpF [locus_224] or OmpN [locus_4006] or OmpC [locus_1000]

268. Raffinose transport transport via diffusion extracellular to periplasm
   Raffinose [extracellular space] <-> Raffinose [periplasm]
   Genes: PhoE [locus_4404] or OmpF [locus_224] or OmpN [locus_4006] or OmpC [locus_1000]

269. D Galactosamine transport transport via diffusion extracellular to periplasm
   D Galactosamine [extracellular space] <-> D Galactosamine [periplasm]
   Genes: PhoE [locus_4404] or OmpF [locus_224] or OmpN [locus_4006] or OmpC [locus_1000]

270. Xanthine transport via diffusion (extracellular to periplasm)
   Xanthine [extracellular space] <-> Xanthine [periplasm]
   Genes: PhoE [locus_4404] or OmpF [locus_224] or OmpN [locus_4006] or OmpC [locus_1000]

271. 3 hydroxyphenylacetic acid transport via diffusion extracellular to periplasm
   3 Hydroxyphenylacetic acid [extracellular space] <-> 3 Hydroxyphenylacetic acid [periplasm]
   Genes: PhoE [locus_4404] or OmpF [locus_224] or OmpN [locus_4006] or OmpC [locus_1000]

272. XMP transport via diffusion (extracellular to periplasm)
   Xanthosine 5'-phosphate [extracellular space] <-> Xanthosine 5'-phosphate [periplasm]
   Genes: PhoE [locus_4404] or OmpF [locus_224] or OmpN [locus_4006] or OmpC [locus_1000]

273. 4 hydroxyphenylacetate transport via diffusion extracellular to periplasm
   4 Hydroxyphenylacetic acid [extracellular space] <-> 4 Hydroxyphenylacetic acid [periplasm]
   Genes: PhoE [locus_4404] or OmpF [locus_224] or OmpN [locus_4006] or OmpC [locus_1000]

274. Xanthosine transport via diffusion (extracellular to periplasm)
   Xanthosine [extracellular space] <-> Xanthosine [periplasm]
   Genes: PhoE [locus_4404] or OmpF [locus_224] or OmpN [locus_4006] or OmpC [locus_1000]

275. L-xylulose transport via diffusion (extracellular to periplasm)
   L-Xylulose [extracellular space] <-> L-Xylulose [periplasm]
   Genes: PhoE [locus_4404] or OmpF [locus_224] or OmpN [locus_4006] or OmpC [locus_1000]

276. D-xylose transport via diffusion (extracellular to periplasm)
   D-Xylose [extracellular space] <-> D-Xylose [periplasm]
   Genes: PhoE [locus_4404] or OmpF [locus_224] or OmpN [locus_4006] or OmpC [locus_1000]

277. D-arabinose transport via diffusion (extracellular to periplasm)
   D Arabinose [extracellular space] <-> D Arabinose [periplasm]
   Genes: PhoE [locus_4404] or OmpF [locus_224] or OmpN [locus_4006] or OmpC [locus_1000]

278. Zinc (Zn+2) transport via diffusion (extracellular to periplasm)
   Zinc [extracellular space] <-> Zinc [periplasm]
   Genes: PhoE [locus_4404] or OmpF [locus_224] or OmpN [locus_4006] or OmpC [locus_1000]

Subsystem: Transport, Outer Membrane Porin